a trans-delta18-37-methoxy-20,38-dimethyl-C58:1-[acp] (cpd37264) in ModelSEED biochemistry

formula C73H140N3O10PR2S, charge -2; SMILES *[NH2+][C@@H](COP(=O)([O-])OCC(C)(C)[C@@H](O)C(=O)NCCC(=O)NCCSC(=O)CCCCCCCCCCCCCCCCC/C=C/C(C)CCCCCCCCCCCCCCCC(OC)C(C)CCCCCCCCCCCCCCCCCC)C(*)=O

Synonyms: trans-D18-37-MOH-38-Me-C58-1-ACPs

MetaCyc trans-D18-37-MOH-38-Me-C58-1-ACPs

Formed in:
- S-Adenosyl-L-methionine + a trans-delta18-37-hydroxy-38-methyl-C58:1-[acp] <=> S-Adenosyl-homocysteine + H+ + a trans-delta18-37-methoxy-20,38-dimethyl-C58:1-[acp] (rxn44389)
Consumed in:
- S-Adenosyl-L-methionine + a trans-delta18-37-methoxy-20,38-dimethyl-C58:1-[acp] <=> S-Adenosyl-homocysteine + H+ + a trans-methoxy-C60-meroacyl-[acp] (rxn47931)